Causal activity model. Organism: Mus musculus.

1. activity of Cib4 [PMID 32430498]
   is causally upstream of or within spermatogenesis [PMID 32430498]

Gene products: Cib4

Model: Cib4 mouse PMID:32430498